# microRNA 18b
KEGG ortholog K17004
Symbol: MIR18B

Functional classification
  KEGG Orthology (KO) > Brite Hierarchies > RNA family > Non-coding RNAs
  Non-coding RNAs > Small non-coding RNA > Micro RNA

Genes in model organisms
  Homo sapiens (human): MIR18B
  Mus musculus (house mouse): Mir18b
  Danio rerio (zebrafish): mir18b

References
  Olive V et al. mir-17-92: a polycistronic oncomir with pleiotropic functions. Immunol Rev 253:158-66 (2013) doi:10.1111/imr.12054
  Landais S et al. Oncogenic potential of the miR-106-363 cluster and its implication in human T-cell leukemia. Cancer Res 67:5699-707 (2007) doi:10.1158/0008-5472.CAN-06-4478
